Organism: Homo sapiens

Steps:

Step 1: Binding
Equation: IL-2 gene [chromatin] + AP-1 {form 1} [nucleus] -> AP-1:responsive element (IL2) [nucleus]
Where:
  IL-2 gene = complex of coding region (IL-2) (IMR_0100839) (DNA), responsive element (IL-2) (DNA)
  responsive element (IL-2) (DNA): any of IGS_0000021, IGS_0000019, IGS_0000018
  AP-1 {form 1} = complex of fos, c-JUN_p {phosphorylated}
  fos: any of FOS, FOSB, FOSL2, FOSL1
  c-JUN_p: any of JUN
  AP-1:responsive element (IL2) = complex of IL-2 gene, AP-1 {form 1}
Evidence (PubMed): 7546397, 11094261
Follows, from another pathway: JNK cascade ( CD4 T cell receptor signaling (JNK cascade) )

Participating genes (9): FOS, FOSB, FOSL1, FOSL2, IGS_0000018, IGS_0000019, IGS_0000021, IMR_0100839, JUN

Name of the pathway: Gene expression of IL2 by AP-1 ( CD4 T cell receptor signaling (JNK cascade) )
INOH (Pathway Commons 12) IEV_0002206

Evidence (PubMed): 7546397, 11094261